Reaction: 4-chloro-crotonyl-CoA + NADH + CO2 = chloroethylmalonyl-CoA + NAD(+)
Mass and charge balanced.
Compounds:
- 4-chloro-crotonyl-CoA (MNXM10182; metacycM:CPD-12680), C25H35ClN7O17P3S, charge -4, SMILES CC(C)(COP(=O)([O-])OP(=O)([O-])OC[C@H]1O[C@@H](N2C=NC3=C2N=CN=C3N)[C@H](O)[C@@H]1OP(=O)([O-])[O-])[C@@H](O)C(=O)NCCC(=O)NCCSC(=O)/C=C/CCl
- NADH (MNXM10; chebi:57945), C21H27N7O14P2, charge -2, SMILES NC(=O)C1=CN([C@@H]2O[C@H](COP(=O)([O-])OP(=O)([O-])OC[C@H]3O[C@@H](N4C=NC5=C4N=CN=C5N)[C@H](O)[C@@H]3O)[C@@H](O)[C@H]2O)C=CC1
- CO2 (MNXM13; chebi:16526), CO2, charge 0, SMILES O=C=O
- chloroethylmalonyl-CoA (MNXM10927; metacycM:CPD-12675), C26H36ClN7O19P3S, charge -5, SMILES CC(C)(COP(=O)([O-])OP(=O)([O-])OC[C@H]1O[C@@H](N2C=NC3=C2N=CN=C3N)[C@H](O)[C@@H]1OP(=O)([O-])[O-])[C@@H](O)C(=O)NCCC(=O)NCCSC(=O)C(CCCl)C(=O)[O-]
- NAD(+) (MNXM8; chebi:57540), C21H26N7O14P2, charge -1, SMILES NC(=O)C1=CC=C[N+]([C@@H]2O[C@H](COP(=O)([O-])OP(=O)([O-])OC[C@H]3O[C@@H](N4C=NC5=C4N=CN=C5N)[C@H](O)[C@@H]3O)[C@@H](O)[C@H]2O)=C1

The same reaction in each source database:
- MetaCyc: chloroethylmalonyl-CoA + NAD+ <= 4-chloro-crotonyl-CoA + CO2 + NADH
- ModelSEED: NAD + chloroethylmalonyl-CoA = NADH + CO2 + 4-chloro-crotonyl-CoA

Names: chloroethylmalonyl-CoA dehydrogenase (decarboxylating); RXN-11720.c
EC numbers: 1.1.1; 1.1.1.-
Source identifiers: MetaCyc RXN-11720, ModelSEED rxn22077
MetaNetX MNXR117118
